KDF1 (Homo sapiens): relations recorded in Comparative Toxicogenomics Database
This database curates links between chemicals and genes. Its gene-to-gene pairs are inferred by rule, often only because both genes are linked to the same chemical, so the cited papers may not show a direct effect.

KDF1 has its expression controlled by NOG [PMID 27188386].
KDF1 is affected by Licochalcone B [PMID 33647349]; Resveratrol [PMID 23557933]; aflatoxin B1 [PMID 30157460]; benzo[a]pyrene [PMID 27901495]; bisphenol A [PMID 25181051, 31715268, 32156529]; butanal [PMID 26079696]; copper(II) sulfate [PMID 19549813]; dorsomorphin [PMID 27188386]; pentanal [PMID 26079696]; urethane [PMID 28818685]; valproic acid [PMID 26272509, 27188386, 29154799].